Ortholog: polyamine permease
KEGG ortholog K28030
Symbol: TPO5

[Functional classification]
* KEGG Orthology (KO) > Brite Hierarchies > Protein families: signaling and cellular processes > Transporters
* Transporters > Other transporters > Electrochemical potential-driven transporters

[Genes in model organisms]
* Saccharomyces cerevisiae (budding yeast): TPO5

[Cross-references]
* COG: COG0531
* GO: 0015203
* TC: 2.A.3.4.5

[References]
* Tachihara K et al. Excretion of putrescine and spermidine by the protein encoded by YKL174c (TPO5) in Saccharomyces cerevisiae. J Biol Chem 280:12637-42 (2005) PMID:15668236
